A glycan

## Properties
* Mass: 312.3
* Composition: (Glc)1 (Xyl)1

The glycan described above: Primeveroside
KEGG glycan G00322
Also called: Alangionoside; Chikusetsusaponin Ia; Epilucumin; Neohancoside; (Glc)1 (Xyl)1

## Comment
* Same as: C11535

## Cross-references
* CCSD
* :
* 4161
* 5877
* 5889
* 5893
* 8312
* 27054
* 27137
* 34649
* 34650
* 34651
* 34652
* 34653
* 34654
* 35675
* 38726
* 39031
* 39150
* 39153
* 39340
* 41357
* 42293
* 42294
* 42540
* 42543
* 42544
* 48756
* 48777
* 48793
* 48794
* 48795
* 49785
* 49786
* GlyTouCan:
* G01055WR
* JCGGDB:
* JCGG-STR001760
